MYH8: pathway-derived functional interactions
Reactome functional interaction network. Organism: Homo sapiens.

- MYH8 acts on [catalysis, same complex, shared input] ACTN2, ACTN3, DES, DMD, MYBPC1, MYBPC2, MYBPC3, NEB, TCAP, TMOD1, TNNC1, TNNC2, TNNI1, TNNI2, TNNI3, TNNT1, TNNT2, TNNT3, TPM1, TPM2, TPM3, TPM4, TTN, VIM.
- MYH8 acts on and is acted on by [catalysis, same complex, shared input] MYL1, MYL2, MYL3, MYL4.
- MYH8 acts on and is acted on by [catalysis, shared input] MYH3, MYH6.
- MYH8 is acted on by [catalysis] NFATC1, NFATC2, NFATC3, NFATC4.
- MYH8 is functionally linked, without direction, to [same complex, shared input] ACTA1, ACTA2, ACTB, ACTBL2, ACTC1, ACTG1, ACTG2, ACTR1A, ACTR1B.